Ligand: ACT-462206
Type: synthetic organic

Targets:
OX1 receptor [HCRTR1] (antagonist; pKB 7.8; human; PMID 25147058)
OX1 receptor [HCRTR1] (antagonist; pKi 8.2; human; PMID 31860301)
OX2 receptor [HCRTR2] (antagonist; pKi 9.2; human; PMID 31860301)
OX2 receptor [HCRTR2] (antagonist; pKB 8.6; human; PMID 25147058)